Relations of Homo sapiens LINC02762 in Comparative Toxicogenomics Database, through Pathway Commons

LINC02762 is affected by O-methyleugenol [PMID 32234424]; aflatoxin B1 [PMID 32234424]; aristolochic acid A [PMID 33212167].